FCY1 (SGD:S000006266)
GO-CAM causal activity model. Organism: Saccharomyces cerevisiae S288C.

Annotated activities:
- FCY1 has cytosine deaminase activity [direct assay: PMID 15535715]
- FCY1 acts in cytosine metabolic process [mutant phenotype: PMID 9000374]
- FCY1 acts in pyrimidine-containing compound salvage [mutant phenotype: PMID 9000374]
- FCY1 acts in cytidine metabolic process [mutant phenotype: PMID 10501935]
- FCY1 has zinc ion binding [automatically integrated combinatorial: PMID 30358795]
Other statements:
- FCY1 (located in cytoplasm) [high throughput direct assay: PMID 14562095]
- FCY1 (located in nucleus) [high throughput direct assay: PMID 14562095]